EC 2.3.2.27: RING-type E3 ubiquitin transferase (BRENDA) (part 5 of 5)
Reaction: S-ubiquitinyl-[E2 ubiquitin-conjugating enzyme]-L-cysteine + [acceptor protein]-L-lysine = [E2 ubiquitin-conjugating enzyme]-L-cysteine + N6-ubiquitinyl-[acceptor protein]-L-lysine

Protein in Malus domestica: studied in [An 2017]
Substrates and products in Malus domestica: [E2 ubiquitin-conjugating enzyme]-S-ubiquitinyl-L-cysteine + [MYB1]-L-lysine -> [E2 ubiquitin-conjugating enzyme]-L-cysteine + [MYB1]-N6-ubiquitinyl-L-lysine [An 2017]
Function in Malus domestica: physiological function (E3 ligase MIEL1 interacts with MYB1, regulator for anthocyanin accumulation. MIEL1 ubiquitinates MYB1 protein, followed by degradation through a 26S proteasome pathway. MIEL1 negatively regulates anthocyanin accumulation by modulating the degradation of MYB1 protein. Arabidopsis thaliana MIEL1 expression lines produce much less anthocyan than wild-type) [An 2017]
Names used in Malus domestica: MIEL1 [An 2017]

Protein in Caenorhabditis elegans: ufd-2 (Q09349) (isoform Ufd-2) [Ackermann 2016]
Function in Caenorhabditis elegans: physiological function (UFD-2 is a mediator of DNA-damage-induced apoptosis. After initiation of homologous recombination by RAD-51, UFD-2 forms foci that contain substrate-processivity factors including the ubiquitin-selective segregase CDC-48 (p97), the deubiquitination enzyme ATX-3 (Ataxin-3) and the proteasome. In the absence of UFD-2, RAD-51 foci persist, and DNA damage-induced apoptosis is prevented. UFD-2 foci are retained until recombination intermediates are removed by the Holliday-junction-processing enzymes GEN-1, MUS-81 or XPF-1. Formation of UFD-2 foci also requires proapoptotic CEP-1 (p53) signaling) [Ackermann 2016]
Names used in Caenorhabditis elegans: UFD-2 [Ackermann 2016]

Protein in Solanum pimpinellifolium PI365967: studied in [Qi 2016]
Substrates and products in Solanum pimpinellifolium PI365967: [E2 ubiquitin-conjugating enzyme UBCh5b]-S-ubiquitinyl-L-cysteine + [Ring]-L-lysine -> [E2 ubiquitin-conjugating enzyme UBCh5b]-L-cysteine + [Ring]-N6-ubiquitinyl-L-lysine [Qi 2016]

Protein in Human gammaherpesvirus 8 GK18: K3 (P90495) [Dodd 2004]

References:
[Dodd 2004] Dodd, R.; Allen, M.; Brown, S.; Sanderson, C.; Duncan, L.; Lehner, P.; Bycroft, M.; Read, R. Solution structure of the Kaposis sarcoma-associated herpesvirus K3 N-terminal domain reveals a novel E2-binding C4HC3-type RING domain (2004), J. Biol. Chem., 279, 53840-53847.
[An 2017] An, J.; Liu, X.; Song, L.; You, C.; Wang, X.; Hao, Y. Apple RING finger E3 ubiquitin ligase MdMIEL1 negatively regulates salt and oxidative stresses tolerance (2017), J. Plant Biol., 60, 137-145 .
[Ackermann 2016] Ackermann, L.; Schell, M.; Pokrzywa, W.; Kevei, E.; Gartner, A.; Schumacher, B.; Hoppe, T. E4 ligase-specific ubiquitination hubs coordinate DNA double-strand-break repair and apoptosis (2016), Nat. Struct. Mol. Biol., 23, 995-1002 .
[Qi 2016] Qi, S.; Lin, Q.; Zhu, H.; Gao, F.; Zhang, W.; Hua, X. The RING finger E3 Ligase SpRing is a positive regulator of salt stress signaling in salt-tolerant wild tomato species (2016), Plant Cell Physiol., 57, 528-539 .